A KEGG ortholog group

Pathways:
- Biofilm formation - Vibrio cholerae (map05111)

Functional classification:
- Enzymes > 3. Hydrolases > 3.1  Acting on ester bonds > 3.1.3  Phosphoric-monoester hydrolases > 3.1.3.48  protein-tyrosine-phosphatase

The ortholog described above: tyrosine-protein phosphatase
KEGG ortholog K20945
Symbol: vpsU
EC: 3.1.3.48

Cross-references:
- COG: COG0394
- GO: 0004725

References:
- Yildiz FH and Schoolnik GK. Vibrio cholerae O1 El Tor: identification of a gene cluster required for the rugose colony type, exopolysaccharide production, chlorine resistance, and biofilm formation. Proc Natl Acad Sci U S A 96:4028-33 (1999) doi:10.1073/pnas.96.7.4028
- Fong JC et al. Role of Vibrio polysaccharide (vps) genes in VPS production, biofilm formation and Vibrio cholerae pathogenesis. Microbiology 156:2757-69 (2010) doi:10.1099/mic.0.040196-0
